TCR
Source: NetPath, through Pathway Commons. Organism: Homo sapiens.
These relations were computed from reaction records, so a cited paper may support only one of the underlying steps.

Binary relations derived from the pathway's reactions:
DTX1 changes the state of MAP3K1 [PMID 15684388].
FYN changes the state of CD247 [PMID 1372004, 1374684, 1381348, 2466336, 2833705, 7517665 and 139 more]; CTLA4 [PMID 8638161, 9712716, 10694513, 11994459]; LCP2 [PMID 1374684, 1381348, 1708307, 2466336, 2833705, 7543144 and 136 more]; TXK [PMID 1374684, 1381348, 2466336, 2833705, 7543144, 7624799 and 119 more]; VAV1 [PMID 1374684, 1381348, 1381360, 2466336, 2833705, 7543144 and 138 more].
IKBKB changes the state of NFKBIA [PMID 7479976, 7739562, 7796813, 7878466, 8550590, 8601309 and 151 more].
ITK changes the state of LAT [PMID 9233604, 9489702, 9647226, 10562325, 10640739, 11048639 and 2 more].
LCK changes the state of CD247 [PMID 1374684, 1381348, 2466336, 2833705, 7517665, 7543144 and 152 more]; CTLA4 [PMID 8638161, 9398332, 9712716, 11994459]; GAB2 [PMID 1374684, 1381348, 2466336, 2833705, 7543144, 7624799 and 116 more]; ITK [PMID 1374684, 1381348, 1652056, 2466336, 2833705, 7524075 and 162 more]; LCP2 [PMID 1374684, 1381348, 1708307, 2466336, 2833705, 7543144 and 172 more]; VAV1 [PMID 1374684, 1381348, 1381360, 2466336, 2833705, 7543144 and 160 more]; ZAP70 [PMID 7642520, 7781602, 7961936, 8520027, 8756661, 9685404 and 74 more].
MAP2K1 changes the state of MAPK1 [PMID 1330321, 1381507, 3287375, 7559390, 7651428, 7898932 and 983 more].
MAPK9 changes the state of JUN [PMID 1496019, 1922387, 7486667, 7600582, 7737130, 7744008 and 178 more].
FYN controls phosphorylation of CD247 [PMID 1372004, 7521687, 7535819, 8132624, 8258691, 8327512 and 9 more]; CTLA4 [PMID 10694513]; FYB1 [PMID 7504057, 9207119, 9671755, 10497204, 10570256, 15570572 and 25 more]; ITPR1 [PMID 8633244, 14761954, 18056410]; LCP2 [PMID 8702662, 8995445, 9047237, 10026222, 17420479, 19592646]; SIT1 [PMID 10209036]; SKAP1 [PMID 11909961, 12171928, 16461356]; TRAT1 [PMID 9687533]; TXK [PMID 11353545]; VAV1 [PMID 1381360, 8627172, 9047237, 9438848, 9799234, 9822663 and 3 more]; WAS [PMID 14707117].
IKBKB controls phosphorylation of NFKBIA [PMID 7479976, 7739562, 7796813, 7878466, 8550590, 8601309 and 144 more].
ITK controls phosphorylation of LAT [PMID 9489702, 10562325, 10640739, 11368773, 12186560]; PLCG1 [PMID 8657103, 9233604, 9647226, 10586033, 11048639, 11752630 and 93 more].
LCK controls phosphorylation of CD247 [PMID 9047237, 12040176, 12522270, 15144186, 15343367, 15570572 and 25 more]; CTLA4 [PMID 9398332]; GAB2 [PMID 11572860]; ITK [PMID 7524075, 7568038, 8636141, 9312162, 11250890, 12842872 and 9 more]; LAX1 [PMID 12359715, 19605366, 19690332, 19901323, 21394647, 23874979]; LCP2 [PMID 8702662, 8892604, 8995445, 9047237, 10026222, 10477581 and 25 more]; LIME1 [PMID 14610044]; MUC1 [PMID 14766232]; SH2B3 [PMID 9169414, 10799879]; SIT1 [PMID 10209036]; TRAT1 [PMID 9687533]; VAV1 [PMID 1381360, 8627172, 9047237, 9438848, 9799234, 9822663 and 18 more]; ZAP70 [PMID 7642520, 7781602, 7961936, 8756661, 9685404, 10037717 and 72 more].
MAP2K1 controls phosphorylation of MAPK1 [PMID 1330321, 1381507, 7559390, 7651428, 7898932, 7992057 and 938 more].
MAP4K1 controls phosphorylation of CARD11 [PMID 19706536, 24548923].
MAPK14 controls phosphorylation of STAT4 [PMID 9153303, 10903740, 10961885, 12213961, 19324872].
MAPK9 controls phosphorylation of JUN [PMID 1496019, 1922387, 7486667, 7600582, 7737130, 7744008 and 178 more].
PRKCQ controls phosphorylation of STK39 [PMID 14988727]; WIPF1 [PMID 12504004, 16460447, 17711847, 24962707].
PRKD2 controls phosphorylation of HDAC7 [PMID 15623513, 16980613, 17962809, 20068231, 21406692, 21722762 and 12 more].
SYK controls phosphorylation of DUSP3 [PMID 12447358, 20068231, 24719451]; LAX1 [PMID 12359715, 19605366, 19690332, 19901323, 21394647, 23874979]; NFAM1 [PMID 15143214].
ZAP70 controls phosphorylation of DBNL [PMID 14557276, 20736484]; DUSP3 [PMID 12447358, 20068231, 24719451]; GAB2 [PMID 11334882, 11572860, 15170389, 18180459, 18644434, 21403953 and 5 more]; LAT [PMID 9489702, 10395678, 10562325, 10640739, 10811803, 11094261 and 27 more]; LAX1 [PMID 12359715]; LCP2 [PMID 8702662, 8892604, 9047237, 11046020, 12817019, 15388330 and 21 more]; MUC1 [PMID 14766232]; NFAM1 [PMID 15143214]; SH2B3 [PMID 9169414]; SHC1 [PMID 9121430, 9566877, 9685404, 9710204, 9741627, 9813159 and 10 more]; VAV1 [PMID 8627172, 9047237, 9438848, 9822663, 10395678, 11094261 and 3 more].
Found in complexes with one another: DOK2, GRB2, LAT [PMID 9489702, 15220003, 16938345].
Found in complexes with one another: GRB2, PLCG1, SOS1 [PMID 8112292, 9489702, 9716598, 11071869, 11377828, 11777939 and 7 more].
Found in complexes with one another: FYB1, LCP2, NCK1.
Found in complexes with one another: LAT, LCP2 [PMID 9489702, 15696170, 16938345].
Found in complexes with one another: LCP2, VAV1 [PMID 9489702, 17148460].
Found in complexes with one another: CD3D, CD3E [PMID 14681455, 15343367, 29789755, 31461748].
Found in complexes with one another: CD3E, CD3G [PMID 14681455, 15343367, 16418397, 23348415, 28920588, 29789755 and 2 more].
Found in complexes with one another: CRKL, WAS, WIPF1 [PMID 12504004, 16606694, 27599296].
Found in complexes with one another: NFATC1, NFATC2, RELA.
Found in complexes with one another: FOS, JUN [PMID 7816143, 8628277, 9334186, 9443941, 9510247, 9732876 and 8 more].
Found in complexes with one another: GIT2, PAK1 [PMID 11157752].
Found in complexes with one another: PIK3R1, PIK3R2.
Found in complexes with one another: PSTPIP1, PTPN12.
ABI1 interacts with WASF2 [PMID 15048123, 15541654, 16055720, 16155590, 17101133, 26344197 and 4 more].
Each of ABL1, RASA1 interacts with ZAP70 [PMID 7760813].
AKT1 interacts with PRKCQ [PMID 7811263, 11410591].
ARHGDIB interacts with SHC1 [PMID 12386169]; VAV1 [PMID 10664460, 12386169].
ARHGEF6 interacts with PAK1 [PMID 9659915, 11157752, 21900206, 23455922, 28514442, 31980649 and 3 more].
ARHGEF7 interacts with GIT2 [PMID 10428811, 11157752, 12006652, 15212761, 16628223, 28514442 and 4 more]; PAK1 [PMID 11157752, 12006652, 16101281, 16407834, 16492808, 16628223 and 11 more].
BCL10 interacts with CARD11 [PMID 11278692, 12154360, 15122200, 15541657, 16186825, 16356855 and 16 more]; RIPK2 [PMID 14638696].
CABIN1 interacts with PPP3CB [PMID 9655484].
CARD11 interacts with MAP4K1 [PMID 19706536]; ZAP70 [PMID 12154360].
CBL interacts with CRK [PMID 8524328, 8621483, 8626404, 8626543, 8662998, 8683103 and 19 more]; FYN [PMID 7642581, 7782294, 8621719, 8626543, 8662998, 8900205 and 15 more]; GRB2 [PMID 7537740, 7544353, 7592693, 7642581, 7791764, 8083187 and 68 more]; PTPN22 [PMID 10068674]; SLA2 [PMID 11696592, 11891219, 12024036, 12527895, 16623714, 17353186 and 2 more]; SYK [PMID 7721825, 8621719, 9535867, 9857068, 10551821, 10570266 and 12 more]; YWHAQ [PMID 8663231, 9092538, 11024037, 11697890, 15094368, 19380743 and 1 more]; ZAP70 [PMID 8798643, 9407100, 9988730, 10078535, 10779765, 10966114 and 5 more].
CBLB interacts with CRKL [PMID 8683103, 10022120, 12697763, 25814554]; GRB2 [PMID 9614102, 10022120, 10086340, 12577067, 20936779, 21706016 and 10 more]; SYK [PMID 10022120, 27428901]; ZAP70 [PMID 10074432, 21453975, 33848699].
CD2 interacts with PSTPIP1 [PMID 9857189, 11971877, 12530983].
CD247 interacts with CTLA4 [PMID 9856951]; DOCK2 [PMID 12176041, 25241761]; GRB2 [PMID 7629168]; JAK3 [PMID 11349123]; PTPN3 [PMID 14672952]; SHC1 [PMID 7544002, 7680435, 8235613, 8647168, 8656061, 9685404]; SLA2 [PMID 11891219]; SLA [PMID 10449770]; STAT5A, STAT5B [PMID 9880255]; TRAT1 [PMID 9687533, 11390434]; UNC119 [PMID 14757743]; ZAP70 [PMID 7509083, 7528772, 7737297, 8366117, 8647168, 8648092 and 16 more].
CD28 interacts with CD80 [PMID 1847722, 2164219, 7545666, 7964482, 15610849, 21982860]; PIK3R1 [PMID 7509360, 7568038, 7584133, 7807015, 7957566, 8146197 and 13 more]; PIK3R2 [PMID 7509360, 8146197, 8183372, 19190244].
CD2AP interacts with PSTPIP1 [PMID 12530983].
CD3D interacts with CD3E [PMID 2138083, 15534202, 20890284].
CD3E interacts with CD3G [PMID 2138083, 9582308, 20890284]; NCK1 [PMID 12110186, 17617578, 18955169]; NCL [PMID 11115514]; TRAT1 [PMID 9687533]; UNC119 [PMID 14757743]; ZAP70 [PMID 7528772, 7761456, 8366117, 8647168, 8906806, 11855827].
CD4 interacts with LAT [PMID 10562325]; LCK [PMID 1835265, 8246987, 11854499, 12007789, 12601806, 15047060 and 4 more]; UNC119 [PMID 14757743].
CD5 interacts with PTPN6 [PMID 10082557, 10540344]; ZAP70 [PMID 9378960].
CD80 interacts with CTLA4 [PMID 7545666, 11279502, 15610849, 20587542, 21982860].
CD86 interacts with CTLA4 [PMID 11279501, 21982860, 25241761].
CD8A interacts with LAT [PMID 10562325]; LCK [PMID 8814252, 14500983].
CDC42 interacts with WAS [PMID 8625410, 8643625, 9422512, 9660763, 10360578, 10360579 and 13 more].
CEBPB interacts with HOMER3 [PMID 14645007].
CISH interacts with PRKCQ [PMID 10727460, 12618484].
CREB1 interacts with CREBBP [PMID 7870179, 7913207, 8028671, 8413673, 8663317, 9413984 and 25 more].
CRK interacts with MAP4K1 [PMID 9788432, 9891069, 11279207, 11432831, 17474147, 32640226]; NEDD9 [PMID 8879209, 9295052, 9497377]; PIK3R1 [PMID 10962563, 11071869, 11418612, 12878163, 19380743, 25241761 and 1 more]; PIK3R2 [PMID 11418612, 19380743, 25814554, 31980649]; ZAP70 [PMID 10419455, 16339550].
CRKL interacts with MAP4K1 [PMID 9788432, 9891069, 11279207, 32640226]; WIPF1 [PMID 12504004]; ZAP70 [PMID 10419455, 12504004].
CTLA4 interacts with PIK3R1 [PMID 7807015, 9398332, 9813138]; PIK3R2 [PMID 7807015].
CTNNB1 interacts with MUC1 [PMID 9139698, 9819408, 11152665, 11483589, 11877440, 12618757 and 2 more].
DBNL interacts with MAP4K1 [PMID 10567356, 14729663].
DEF6 interacts with ZAP70 [PMID 12648457].
DLG1 interacts with LCK [PMID 9341123, 15699074, 25241761].
DNM2 interacts with VAV1 [PMID 15696170].
DOK1 interacts with PTPRC [PMID 19481264].
DOK2 interacts with INPP5D [PMID 10822173, 17043143].
DUSP3 interacts with ZAP70 [PMID 12447358].
EGR1 interacts with NFATC1 [PMID 12560487, 19915002]; NFATC2 [PMID 12560487, 19915002, 27637333]; RELA [PMID 10671503, 15616591, 19915002].
ENAH interacts with FYB1 [PMID 10747096].
EVL interacts with FYB1 [PMID 10747096, 19798671].
FCRL3 interacts with ZAP70 [PMID 12051764].
FOS interacts with JUN [PMID 2119000, 7816143, 8380166, 8397339, 8440710, 8617242 and 49 more]; NFATC2 [PMID 8397339, 9510247, 18172215, 27637333].
FYB1 interacts with FYN [PMID 7504057, 9207119, 9748251, 10229084, 10409671, 10497204 and 2 more]; LCP2 [PMID 9115214, 9207119, 10497204, 10570256, 10671560, 10747096 and 4 more]; SKAP2 [PMID 9671755, 9755858, 29568343, 33961781]; VASP, WAS [PMID 10747096].
FYN interacts with GRAP [PMID 8995379]; ITPR1 [PMID 8633244, 14761954]; PAG1 [PMID 10790433, 18056706, 23866081]; PTK2B [PMID 8798684, 9091579, 9104812, 9842930, 10229084, 10867021 and 2 more]; SKAP1 [PMID 9195899, 9748251, 10229084, 12171928]; SYK [PMID 9535867]; TXK [PMID 11353545]; UNC119 [PMID 14757743]; WAS [PMID 7565724, 8805332, 10224664, 10532312, 12431372, 14707117]; ZAP70 [PMID 7760813].
GAB2 interacts with LAT [PMID 11572860, 12640133, 17043143]; PTPN11 [PMID 8596638, 9660791, 9885561, 10068651, 10391903, 10788507 and 24 more]; ZAP70 [PMID 11572860].
GIT2 interacts with PAK1 [PMID 11157752, 12006652, 16628223, 25852190, 31980649, 35271311].
GRAP interacts with KHDRBS1, LCK, PLCG1, SHC1 [PMID 8995379]; LAT [PMID 8995379, 9489702, 12186560]; SOS1 [PMID 8647802, 8995379].
GRAP2 interacts with LAT [PMID 9489702, 10021361, 10224278, 10811803, 15174051]; LAX1 [PMID 12359715]; LCP2 [PMID 10021361, 10224278, 10820259, 12176364, 12496419, 12773374 and 13 more]; MAP4K1 [PMID 11313918, 12496419]; SHB [PMID 12084069].
GRB2 interacts with INPP5D [PMID 8723348, 9108392, 10748054, 10891441, 11453982, 12149229 and 2 more]; ITK [PMID 8985255, 10636929]; LAT [PMID 7544353, 8063801, 9489702, 10469124, 10811803, 11368773 and 4 more]; LAX1 [PMID 12359715]; MAP4K1 [PMID 9346925, 9788432, 9891069, 11279207, 17474147, 32640226 and 2 more]; PIK3R1 [PMID 7544353, 7642581, 7737969, 7759531, 7791764, 8621719 and 16 more]; PIK3R2 [PMID 7791764, 8662998, 19380743, 20936779, 21706016]; PLCG1 [PMID 7516467, 7629168, 9020117, 9281317, 10940929, 12514734 and 4 more]; PTK2B [PMID 8695788, 9091579, 10329689, 10354709, 19380485]; SHC1 [PMID 7505797, 7514169, 7515480, 7516467, 7524086, 7529871 and 115 more]; SKAP1 [PMID 12171928]; SOS1 [PMID 7510700, 7514169, 7516467, 7527391, 7559490, 7628388 and 64 more]; SOS2 [PMID 7629138, 9199344, 10940929, 14679214, 14764585, 17474147 and 9 more]; ZAP70 [PMID 7629168, 7760813, 23267066].
ICOS interacts with ICOSLG [PMID 10657606, 11023515, 11956294, 16951355, 28514442]; PIK3R1 [PMID 16217039, 18641334, 21188463, 27135603]; PIK3R2 [PMID 16217039, 21188463].
IKBKB interacts with MAP4K1 [PMID 16341093].
INPP5D interacts with LAT [PMID 17043143].
ITCH interacts with MAP3K1 [PMID 19710465].
ITK interacts with LCP2 [PMID 10556826, 10636929, 12190313, 15388330, 17420479, 21725281].
JUN interacts with NFATC2 [PMID 8397339, 9510247, 18172215, 20557936, 25609649, 27637333].
LAT interacts with LCP2 [PMID 9489702, 10469124, 10811803, 15029250, 23514740, 24584089]; MAP4K1 [PMID 11279207]; PIK3R1 [PMID 7544353, 9489702, 10811803, 11368773]; PIK3R2 [PMID 9489702]; PLCG1 [PMID 7544353, 9489702, 9729044, 10811803, 11368773, 15696170 and 4 more]; SHB [PMID 10488157, 12084069]; SLA [PMID 10449770]; VAV1 [PMID 9489702, 11368773, 12186560, 17306257].
LAX1 interacts with PIK3R1, PIK3R2 [PMID 12359715].
LCK interacts with LIME1 [PMID 14610044]; MUC1 [PMID 14766232]; PTK2B [PMID 9091579, 9257837]; PTK2 [PMID 9257837, 26871637]; PTPRH [PMID 12837766]; SH2D2A [PMID 10553045, 15827961, 16839418]; SH3BP2 [PMID 15751964]; SKAP1 [PMID 9195899, 10229084]; UNC119 [PMID 14757743, 36736316]; ZAP70 [PMID 7539035, 7760813, 8798643, 9685404, 10318843, 10556826 and 2 more].
LCP2 interacts with NCK1 [PMID 9846482, 10229072, 10747096, 15388330, 15558067, 15668918 and 5 more]; PLCG1 [PMID 7706237, 9341187, 9846482, 11390650, 15929943, 16467851 and 1 more]; SHB [PMID 12084069]; VAV1 [PMID 8673706, 8703037, 9047237, 9341187, 9846482, 10347175 and 2 more]; VAV3 [PMID 14757747, 15708849]; WAS [PMID 10747096]; YWHAZ [PMID 17353368, 20936779].
LYN interacts with SKAP1 [PMID 9195899].
MALT1 interacts with TRAF6 [PMID 15125833, 17948050, 19234489, 22528498, 23264041, 25569716 and 1 more].
MAP2K1 interacts with MAPK1 [PMID 8670897, 10409742, 10757792, 11134045, 11226259, 11266467 and 14 more].
MAP3K14 interacts with MAP3K8 [PMID 10072079, 18439422].
MAP4K1 interacts with NCK1 [PMID 9346925, 9891069, 11279207, 17474147, 22974441, 32640226].
MUC1 interacts with ZAP70 [PMID 14766232].
NCK1 interacts with PAK1 [PMID 8824201, 9755165, 9846482, 9851874, 10026169, 10330411 and 6 more]; VAV1 [PMID 9846482]; WAS [PMID 7565724, 10747096, 12135674, 15558067, 24287595].
NEDD9 interacts with RAPGEF1 [PMID 9497377, 9498705].
NFAM1 interacts with SYK, ZAP70 [PMID 15143214].
NFATC2 interacts with PPP3CB [PMID 8631904, 9660947].
PIK3R1 interacts with TRAT1 [PMID 9687533, 10723796].
PIK3R2 interacts with TRAT1 [PMID 9687533].
PLCG1 interacts with SOS1 [PMID 9020117, 10913276, 10940929, 17474147, 35831314]; SOS2 [PMID 10940929, 17474147]; ZAP70 [PMID 7629168, 8906806, 16467851].
PRKCQ interacts with STK39 [PMID 10980603, 14988727].
PSTPIP1 interacts with PTPN12 [PMID 9422760, 11971877, 14707117, 16204241, 32296183, 35152348]; WAS [PMID 9488710, 11313252, 12530983, 14707117, 19041431].
PTK2B interacts with PXN [PMID 9091579, 9099734, 9422762, 10980697, 11036077, 31980649 and 2 more]; SH2D3C [PMID 12486027]; VAV1, ZAP70 [PMID 10867021].
PTPN11 interacts with SIT1 [PMID 10209036].
PTPN12 interacts with WAS [PMID 14707117, 19167335].
PTPRC interacts with SKAP1 [PMID 11909961].
RAP1A interacts with RASGRP2 [PMID 14702343].
RASGRP1 interacts with SKAP1 [PMID 17658605].
SH3BP2 interacts with VAV1 [PMID 11390470, 15345594, 15751964, 17306257, 19833725, 20439986]; VAV3 [PMID 14757747, 15345594].
SHB interacts with VAV1, ZAP70 [PMID 12084069].
SHC1 interacts with SOS1 [PMID 7520523, 7559490, 7760801, 8021500, 8235613, 8490966 and 16 more]; ZAP70 [PMID 8235613, 9685404, 15688026, 23267066].
SKAP1 interacts with SRC [PMID 9195899].
SLA interacts with SYK, ZAP70 [PMID 10449770].
SLA2 interacts with ZAP70 [PMID 11891219].
SOS1 interacts with ZAP70 [PMID 7629168].
TUBA4A interacts with VAV1, ZAP70 [PMID 8530437].
TUBB interacts with VAV1 [PMID 8530437, 9880513, 31980649]; ZAP70 [PMID 8530437].
Each of WAS, WIPF1 interacts with ZAP70 [PMID 12504004].

Genes (148): ABI1, ABL1, AKT1, ARHGDIB, ARHGEF6, ARHGEF7, BCL10, CABIN1, CARD11, CBL, CBLB, CD2, CD247, CD28, CD2AP, CD3D, CD3E, CD3G, CD4, CD5, CD80, CD86, CD8A, CDC42, CEBPB, CISH, CREB1, CREBBP, CRK, CRKL, CTLA4, CTNNB1, DBNL, DEF6, DLG1, DNM2, DOCK2, DOK1, DOK2, DTX1, DUSP3, EGR1, ENAH, EVL, FCRL3, FOS, FYB1, FYN, GAB2, GIT2, GRAP, GRAP2, GRB2, HDAC7, HOMER3, ICOS, ICOSLG, IKBKB, INPP5D, ITCH, ITK, ITPR1, JAK3, JUN, KHDRBS1, LAT, LAX1, LCK, LCP2, LIME1, LYN, MALT1, MAP2K1, MAP3K1, MAP3K14, MAP3K8, MAP4K1, MAPK1, MAPK14, MAPK9, MUC1, NCK1, NCL, NEDD9, NFAM1, NFATC1, NFATC2, NFKBIA, PAG1, PAK1, PIK3R1, PIK3R2, PLCG1, PPP3CB, PRKCQ, PRKD2, PSTPIP1, PTK2, PTK2B, PTPN11, PTPN12, PTPN22, PTPN3, PTPN6, PTPRC, PTPRH, PXN, RAP1A, RAPGEF1, RASA1, RASGRP1, RASGRP2, RELA, RIPK2, SH2B3, SH2D2A, SH2D3C, SH3BP2, SHB, SHC1, SIT1, SKAP1, SKAP2, SLA, SLA2, SOS1, SOS2, SRC, STAT4, STAT5A, STAT5B, STK39, SYK, TRAF6, TRAT1, TUBA4A, TUBB, TXK, UNC119, VASP, VAV1, VAV3, WAS, WASF2, WIPF1, YWHAQ, YWHAZ, ZAP70